Pathway: phospholipid metabolism
Organism: Shewanella sp. (strain ANA-3)

Class: Lipid metabolism

Member: Phosphate acyltransferase, gene plsX (Shewana3_2561), UniProt A0KYB9, EC 2.3.1.274
  a fatty acyl-[ACP] + phosphate = an acyl phosphate + holo-[ACP] [RHEA:42292]
  Location: Cytoplasm
  Function: Catalyzes the reversible formation of acyl-phosphate (acyl-PO(4)) from acyl-[acyl-carrier-protein] (acyl-ACP). This enzyme utilizes acyl-ACP as fatty acyl donor, but not acyl-CoA.
  Evidence for the pathway: by sequence model
Member: Glycerol-3-phosphate acyltransferase, gene plsY (Shewana3_3082), UniProt A0KZT7, EC 2.3.1.275
  an acyl phosphate + sn-glycerol 3-phosphate = a 1-acyl-sn-glycero-3-phosphate + phosphate [RHEA:34075]
  Location: Cell inner membrane; Multi-pass membrane protein
  Function: Catalyzes the transfer of an acyl group from acyl-phosphate (acyl-PO(4)) to glycerol-3-phosphate (G3P) to form lysophosphatidic acid (LPA). This enzyme utilizes acyl-phosphate as fatty acyl donor, but not acyl-CoA or acyl-ACP.
  Evidence for the pathway: by sequence model
